Novobiocin biosynthesis in Candidatus Midichloria mitochondrii
Subsystem of Lesiczka2024 - Genome-scale Metabolic Model Midichloria mitochondrii (BioModels MODEL2404170001), a genome-scale metabolic model of Candidatus Midichloria mitochondrii. It holds 2 reactions and 2 genes.
The model assigns no subsystems; reactions are grouped by the KEGG pathway of their KEGG reaction, so a group may be only a fragment of its pathway.

reaction | equation | compartment | EC | gene rule | PMID
TYRTA: Tyrosine transaminase | 2-Oxoglutarate + L-Tyrosine ⇌ 3-(4-Hydroxyphenyl)pyruvate + L-Glutamate | cytosol | 2.6.1.1, 2.6.1.5, 2.6.1.57, 2.6.1.9 | Ir9_Mm_00324 or Ir9_Mm_00897 | -
TYRTAi: Tyrosine transaminase  irreversible | 3-(4-Hydroxyphenyl)pyruvate + L-Glutamate → 2-Oxoglutarate + L-Tyrosine | cytosol | 2.6.1.1, 2.6.1.5, 2.6.1.57, 2.6.1.9 | Ir9_Mm_00324 | -